srebp control of lipid synthesis
Signed pathway graph from BioCarta. Organism: Homo sapiens.
Genes (5): HMGCS1, LDLR, MBTPS1, MBTPS2, SCAP

MBTPS2 activates or gives rise to (+) SREBP
SCAP activates or gives rise to (+) MBTPS1
sterols inhibits (-) MBTPS1
MBTPS1 activates or gives rise to (+) SREBP
SREBP activates or gives rise to (+) SREBP
SREBP activates transcription of (+) HMGCS1; LDLR
SREBP promotes (+) cholesterol biosynthetic process (process)
LDLR promotes (+) lipid biosynthetic process (process)
HMGCS1 promotes (+) lipid biosynthetic process (process)